Organism: Homo sapiens
Assembly: Heterodimer

Components:
zinc(2+) (CHEBI:29105)
TBP (TATA-box-binding protein, UniProt P20226), 1 copy
GTF2B (Transcription initiation factor IIB, UniProt Q00403), 1 copy

EC: 2.3.1.48
Rhea reactions: RHEA:45948
PDB structures: 1C9B
Evidence: physical interaction evidence used in manual assertion (ECO:0000353); intact:EBI-11702861
References: PMID 10619841

Complex: General transcription factor TFIIB-TBP complex
Complex Portal accession: CPX-2398

Plays an essential role in transcription initiation from RNA polymerase II promoters. Binding of this factor to the DNA is an early stage in pre-initiation complex (PIC) formation.

Properties: The core domain of TFIIB binds to the gene promoter asymmetrically, interacting with the major groove upstream of the TATA-box through an helix-turn-helix motif and in the minor groove downstream of the TATA-box. Complex binding requires the distortion of the TATA-box.

Gene Ontology: RNA polymerase II preinitiation complex assembly (GO:0051123); RNA polymerase II transcription regulator complex (GO:0090575); RNA polymerase II core promoter sequence-specific DNA binding (GO:0000979); nucleus (GO:0005634)